NO (cpd00418) in ModelSEED biochemistry

formula NO, charge 0, mass 30.0; SMILES [N]=O; InChIKey MWUXSHHQAYIFBG-UHFFFAOYSA-N

Synonyms: (.)NO; (NO)(.); EDRF; NO(.); Nitric oxide; Nitricoxide; Nitrogen monoxide; Stickstoff(II)-oxid

KEGG C00533; MetaCyc NITRIC-OXIDE; ChEBI 16480; BiGG no

Formed in:
- NADPH + O2 + 2 N-(omega)-Hydroxyarginine => NADP + 5 H+ + 2 Citrulline + 2 NO (rxn00082, EC 1.14.13.39)
- NADPH + 3 O2 + 2 L-Arginine => 2 H2O + NADP + H+ + 2 Citrulline + 2 NO (rxn00399, EC 1.14.13.39)
- NADPH + O2 + L-Arginine => NADP + 3 H+ + Citrulline + NO (rxn05859, EC 1.14.13.39)
- NO [inside] <=> NO [outside] (rxn09008)
- 3 NADPH + 4 O2 + 2 L-Arginine + H+ => 4 H2O + 3 NADP + 2 Citrulline + 2 NO (rxn14058, EC 1.14.13.39)
- NADPH + 2 O2 + 2 N-(omega)-Hydroxyarginine => 2 H2O + NADP + H+ + 2 Citrulline + 2 NO (rxn14091, EC 1.14.13.165, 1.14.13.39)
- 3 Nitrite <=> H2O + H+ + Nitrate + 2 NO (rxn16597, EC 1.7.6.1)
- H2O + Nitrous oxide + 2 Cytochromes-C-Oxidized <=> 2 H+ + 2 NO + 2 Cytochromes-C-Reduced (rxn20282, EC 1.7.2.5)
- H2O + Nitrous oxide + NAD-P-OR-NOP <=> H+ + 2 NO + NADH-P-OR-NOP (rxn22397, EC 1.7.1.14)
- H2O + Nitrous oxide + 2 Oxidized-Pseudoazurins <=> 2 H+ + 2 NO + Reduced-Pseudoazurins (rxn23072, EC 1.7.9.-)
- NADPH + 2 O2 + 2 L-hydroxyarginine => 2 H2O + NADP + H+ + 2 Citrulline + 2 NO (rxn37734)
- 3 NADH + 4 O2 + 2 L-Arginine + H+ => 4 H2O + 3 NAD + 2 Citrulline + 2 NO (rxn40007)
- NADH + 2 O2 + 2 N-(omega)-Hydroxyarginine => 2 H2O + NAD + H+ + 2 Citrulline + 2 NO (rxn40009)
- Cytochrome c3+ + Hydroxylamine <=> 2 H+ + Cytochrome c2+ + NO (rxn40054)
- H2O + Hydrazine + 3 Cytochromes-C-Oxidized <=> NH3 + 2 H+ + NO + 3 Cytochromes-C-Reduced (rxn40602, EC 1.7.2.7)
- 4 O2 + 2 L-Arginine + 4 H+ + 3 Reduced-flavodoxins <=> 4 H2O + 2 Citrulline + 2 NO + 3 Oxidized-flavodoxins (rxn40643, EC 1.14.14.47)
- 2 O2 + 2 L-hydroxyarginine + Reduced-flavodoxins <=> 2 H2O + 2 Citrulline + 2 NO + Oxidized-flavodoxins (rxn42900)
- Hydroxylamine + 3 Cytochromes-C-Oxidized <=> 3 H+ + NO + 3 Cytochromes-C-Reduced (rxn43014, EC 1.7.2.6)
- 4 H+ + Nitrate + 3 e- <=> 2 H2O + NO (rxn43339)
- Hydroxylamine + 3 Ferrihemoglobins <=> 3 H+ + NO + 3 Ferrohemoglobins (rxn46727)
- H+ + Nitrite + e- <=> H2O + NO (rxn47181)
- H2O + Nitrous oxide + 2 Oxidized-Pseudoazurins <=> 2 H+ + 2 NO + 2 Reduced-Pseudoazurins (rxn47723, EC 1.7.9.-)
- H2O + Nitrous oxide + 2 Fe(III)-[cytochrome c] <=> 2 H+ + 2 NO + 2 Fe(II)-[cytochrome c] (rxn49933)
- NADH + 2 O2 + 2 L-hydroxyarginine => 2 H2O + NAD + H+ + 2 Citrulline + 2 NO (rxn50252)
- Hydroxylamine + 3 Fe(III)-[cytochrome c] <=> 3 H+ + NO + 3 Fe(II)-[cytochrome c] (rxn52009)
- H2O + Hydrazine + 3 Fe(III)-[cytochrome c] <=> NH3 + 2 H+ + NO + 3 Fe(II)-[cytochrome c] (rxn52840)
- 4 O2 + 2 L-Arginine + 3 Reduced flavodoxin <=> 4 H2O + 5 H+ + 2 Citrulline + 2 NO + 3 Oxidized flavodoxin (rxn53300)
- 2 O2 + Reduced flavodoxin + 2 L-hydroxyarginine <=> 2 H2O + 3 H+ + 2 Citrulline + 2 NO + Oxidized flavodoxin (rxn53302)
- 2 H+ + Donor-H2 + 2 N(delta)-hydroxy-N(omega)-methyl-N(omega)-nitroso-L-citrulline <=> 2 NO + Sulfur-Acceptors + 2 N(delta)-hydroxy-N(omega)-methyl-L-citrulline (rxn56657)
- RH + N(delta)-hydroxy-N(omega)-methyl-N(omega)-nitroso-L-citrulline <=> NO + Acceptor + N(delta)-hydroxy-N(omega)-methyl-L-citrulline (rxn57544)
- 4 H+ [inside] + Nitrate [inside] + 3 e- [outside] <=> 2 H2O [inside] + NO [inside] (rxn59165)
- 2 H+ [outside] + Nitrite [outside] + e- [inside] <=> H2O [outside] + NO [outside] (rxn59188)
Consumed in:
- H2O + Cytochrome c3+ + NO <=> Nitrite + Cytochrome c2+ (rxn00567, EC 1.7.2.1)
- NADH + H+ + 2 NO => H2O + NAD + Nitrous oxide (rxn01806, EC 1.7.1.14)
- NADH + 2 O2 + 2 NO => NAD + H+ + 2 Nitrate (rxn03990, EC 1.14.12.17)
- NADPH + 2 O2 + 2 NO => NADP + H+ + 2 Nitrate (rxn03991, EC 1.14.12.17)
- 2 H2O + 2 NO + A <=> 2 Nitrite + AH2 (rxn05795, EC 1.7.2.1)
- 2 NO + AH2 <=> H2O + Nitrous oxide + A (rxn05801, EC 1.7.2.5)
- H2O + NO + Ferricytochrome c2 <=> 2 H+ + Nitrite + Ferrocytochrome c2 (rxn05889, EC 1.7.2.1)
- H2O + NO + Oxidized azurin <=> H+ + Nitrite + Reduced azurin (rxn05890, EC 1.7.2.1)
- NADH + H+ + NO => H2O + NAD + Nitrous oxide (rxn06173, EC 1.7.99.7)
- NO + O2- => Nitrate (rxn10795)
- Quinol + 2 NO => H2O + Chinone + Nitrous oxide (rxn11932, EC 1.7.99.7)
- 2 NO + Ubiquinol-8 <=> H2O + Nitrous oxide + Q (rxn13863)
- H2O + NO + Cytochrome-C-red <=> H+ + Nitrite + Cytochrome-C-ox (rxn14428)
- 2 NO + Menaquinol <=> H2O + Nitrous oxide + mql7 (rxn16282, EC 1.7.5.2)
- NADPH + H+ + 2 NO => H2O + NADP + Nitrous oxide (rxn16283, EC 1.7.1.14)
- NH3 + 2 H+ + NO + 3 e- <=> H2O + Hydrazine (rxn16640)
- NO + Azide <=> N2 + Nitrous oxide (rxn16649, EC 1.7.1.14)
- NH3 + NO => H2O + Nitrous oxide (rxn16650, EC 1.7.1.14)
- 2 NO => O2 + N2 (rxn16842)
- H2O + NO + Cytochromes-C-Oxidized <=> H+ + Nitrite + Cytochromes-C-Reduced (rxn20286, EC 1.7.2.1)
- 2 O2 + 2 NO + NADH-P-OR-NOP <=> H+ + 2 Nitrate + NAD-P-OR-NOP (rxn20769, EC 1.14.12.17)
- NH3 + NO + Donor-H2 <=> H2O + Hydrazine + Acceptor (rxn21460)
- 2 NO + Menaquinols <=> H2O + Nitrous oxide + Menaquinones (rxn22424, EC 1.7.5.2)
- H2O + NO + Cytochromes-C <=> 2 H+ + Nitrite + Cytochromes-C-Reduced (rxn28032, EC 1.7.2.1)
- NADH + 2 NO + CPLX0-2 <=> H2O + NAD + Nitrous oxide + CPLX0-1 (rxn28625, EC 1.18.1.-)
- NO + EG11212-MONOMER <=> CPLX0-7751 (rxn28729)
- NO + CPLX0-7756 <=> CPLX0-8047 (rxn28737)
- GSH + NO => H+ + GSNO (rxn30499)
- 2 Cytochrome c2+ + 2 NO <=> H2O + 2 Cytochrome c3+ + Nitrous oxide (rxn39261)
- H2O + NO + Ferrihemoglobins <=> H+ + Nitrite + Ferrohemoglobins (rxn41331, EC 1.7.2.-)
- O2 + NO + PROT-CYS <=> H+ + O2- + Protein-nitrosothiol-L-alanine (rxn43260)
- 2 H+ + 2 NO + 2 e- <=> H2O + Nitrous oxide (rxn44201)
- Formaldehyde + Methanamine + NO => H2O + Dimethylnitrosamine (rxn47276)
- H2O + NO + Fe(III)-[cytochrome c] <=> 2 H+ + Nitrite + Fe(II)-[cytochrome c] (rxn48968)
- 2 NO + a menaquinol <=> H2O + Nitrous oxide + a menaquinone (rxn49934)
- NO + O2- => Peroxynitrite (rxn53095)
- 4 NO => O2 + 2 Nitrous oxide (rxn57291)
- 2 H+ + 2 NO + 2 a reduced flavorubredoxin <=> H2O + Nitrous oxide + 2 an oxidized flavorubredoxin (rxn58160)
- 2 H+ [outside] + 2 NO [outside] + 2 e- [inside] <=> H2O [outside] + Nitrous oxide [outside] (rxn59152)